4-methylproline
Mus musculus, Comparative Toxicogenomics Database, MeSH C474411

Effects on cell and tissue processes:
- [Glyphosate affects amino acid metabolic process] which results in increased abundance of 4-methylproline, in Testis (PMID 37087751)
